Protein: PACSIN2 (protein kinase C and casein kinase substrate in neurons 2)
Species: Homo sapiens
Database: PhosphoSitePlus regulatory sites
Protein type: Adaptor/scaffold; Motility/polarity/chemotaxis
UniProt: Q9UNF0

Modified sites with a known effect (3):
- S313 phosphorylation: ADLNRTLsRREKKKA | function: molecular association, regulation; ubiquitination | process: cell motility, induced; cytoskeletal reorganization; transcription, inhibited | note: NS5A protein from Hepatitis C virus inhibits phosphorylation of this site which promotes its interaction with PACSIN2 domain I; inhibits ubiquitination and degradation of N-WASP | PMID 31801866; 37296607
- S372 phosphorylation: EDEDDTGsTVSEKDD | function: molecular association, regulation; receptor internalization, altered | process: neural plasticity | protein binding: PICK1 (disrupted) | note: regulates AMPAR trafficking | PMID 23918399
- S375 phosphorylation: DDTGSTVsEKDDTKA | function: molecular association, regulation; receptor internalization, altered | process: neural plasticity | protein binding: PICK1 (disrupted) | note: regulates AMPAR trafficking | PMID 23918399
